EC 1.1.1.82: malate dehydrogenase (NADP+) (BRENDA) (part 1 of 4)
Reaction: (S)-malate + NADP+ = oxaloacetate + NADPH + H+
Class: Oxidoreductases > Acting on the CH-OH group of donors > With NAD+ or NADP+ as acceptor
Synonyms: (S)-malate dehydrogenase, dehydrogenase, malate (nicotinamide adenine dinucleotide phosphate), L-malate:NAD oxidoreductase, malate NADP dehydrogenase, malic dehydrogenase (nicotinamide adenine dinucleotide phosphate), MDH, NADP malate dehydrogenase, NADP+-dependent malate dehydrogenase, NADP-dependent malate dehydrogenase, NADP-linked malate dehydrogenase, NADP-malate dehydrogenase, NADP-malic enzyme, NADP-MDH, NADP-MDH1, NADP-MDH2, NADPH-MDH
BRENDA pathways: C4 and CAM-carbon fixation; alanine metabolism; citric acid cycle; methylaspartate cycle; photosynthesis
KEGG pathways: Biosynthesis of secondary metabolites; Carbon fixation in photosynthetic organisms; Glyoxylate and dicarboxylate metabolism; Methane metabolism; Microbial metabolism in diverse environments; Pyruvate metabolism
MetaCyc pathways: (S)-lactate fermentation to propanoate, acetate and hydrogen; C4 photosynthetic carbon assimilation cycle, NAD-ME type; C4 photosynthetic carbon assimilation cycle, NADP-ME type; C4 photosynthetic carbon assimilation cycle, PEPCK type; TCA cycle I (prokaryotic); TCA cycle II (plants and fungi); TCA cycle III (animals); TCA cycle IV (2-oxoglutarate decarboxylase); TCA cycle V (2-oxoglutarate synthase); TCA cycle VIII (Chlamydia); anaerobic energy metabolism (invertebrates, cytosol); formaldehyde assimilation I (serine pathway); gluconeogenesis I; gluconeogenesis III; glyoxylate cycle; incomplete reductive TCA cycle; malate/L-aspartate shuttle pathway; methylaspartate cycle; mixed acid fermentation; pyruvate fermentation to propanoate I; reductive TCA cycle I; reductive TCA cycle II; superpathway of glyoxylate cycle and fatty acid degradation

Protein:
- Hordeum vulgare, Spinacia oleracea, Sorghum bicolor, Zea mays, Pisum sativum, Vicia faba, Flaveria bidentis, Amaranthus palmeri, Saccharum sp., Cicer arietinum, Sorghum sp., Glycine max, Oryza sativa, Arabidopsis lyrata subsp. petraea, Arabidopsis thaliana, Capsella bursa-pastoris, Capsella rubella, Cochlearia officinalis, Lepidium densiflorum, Lepidium latifolium, Mesembryanthemum crystallinum, no activity in Yarrowia lipolytica, Aeropyrum pernix, Bacillus subtilis, Bacillus subtilis B1, Methanocaldococcus jannaschii, Methanothermobacter thermautotrophicus, Pseudomonas putida, Thermus thermophilus, Thermus thermophilus AT-62 [Johnson 1971, Luchetta 1990, Agostino 1992, Miginiac-Maslow 1990, Scheibe 1990, Migniac-Maslow 1988, Fickenscher 1988, Kagawa 1988, Jawali 1987, Krimm 1999, Scheibe 1986a, Jacquot 1986, Nakamoto 1986, Edwards 1985, Scheibe 1986b, Ferte 1986, Gotow 1985, Ferte 1984, Wolosiuk 1977, Scheibe 1985, Perrot-Rechenmann 1983, Scheibe 1983, Fickenscher 1983, Ferte 1982, Jacquot 1981]
- further papers [Mohamed 1981, Cretin 1990, MacPherson 1998, Hatch 1969, Scheibe 1993, Kampfenkel 1992, Gupta 1990, Issakidis 1992, Ruelland 1998, Carr 1999, Schepens 2000, Hirasawa 2000, Jacquot 1991, Braun 1996, Lemaire 1996, Rondeau 2005, Hameister 2007, Anderson 2008, Libik-Konieczny 2012, Dulermo 2015, Takahashi-Iniguez 2016]
- A.M. Powell, clone B6; Flaveria brownii [Cheng 1988]
- L. Beauv., population Quebec and population Mississippi; Echinochloa crus-galli [Vairinhos 1990]
- SM-ZK; Euglena gracilis, Euglena gracilis SM-ZK [Isegawa 1984]
- a newly-developed super-high-yield two-line hybrid rice LiangYouPeiJiu (LYPJ) together with its paternal line Wumang 9311 (WM9311) and maternal line Peiai 64S (PA64S) are used as experimental materials; Oryza sativa [Zhang 2007]
- weak activity; Beta vulgaris, Daucus carota [Hatch 1969]
- wild-type and mutant enzymes: C23A, C28A, C23A/C28A, C23A/C28A/C206A, C23A/C28A/C364A, C23A/C28A/C376A, C23A/C28A/C206A/C364A, C23A/C28A/C206A/C376A, C23A/C28A/C364A/C376A and mutant DELTAN, lacking the N-terminal 45 resiues; Pisum sativum [Riessland 1997]
- At5g58330 (Q8H1E2); Arabidopsis thaliana, Arabidopsis thaliana Col-0 [Heyno 2014, Beeler 2014, Yokochi 2021]
- mdh (Q8H0M0); Saccharum spontaneum [Rondeau 2005]
- mdh (Q9YEA1) (a strict aerobic hyperthermophilic archaeon isolated from a coastal thermal vent in Japan); Aeropyrum pernix [Kawakami 2009]
- nadp-MDH (Q1RS10), nadp-MDH (Q8L6C8); Saccharum officinarum [Rondeau 2005]
- nadp-MDH (Q1RS11); Setaria geminata [Rondeau 2005]
- nadp-MDH (Q2MG92) ((L.) P. Beauv.); Heteropogon contortus [Rondeau 2005]
- nadp-MDH (Q2MG93); Melinis repens [Rondeau 2005]
- nadp-MDH (Q2MG94) ((Nees) Stapf); Hyparrhenia rufa [Rondeau 2005]
- nadp-MDH (Q4W4C2); Saccharum hybrid cultivar R570 [Rondeau 2005]
- nadp-mdh (Q8H0J7), nadp-MDH (Q8L5S9) (nadp-mdh (Q8H0J7): fragment; nadp-MDH (Q8L5S9): fragment); Chrysopogon zizanioides [Rondeau 2005]
- nadp-mdh (Q8H0K0); Themeda quadrivalvis [Rondeau 2005]
- nadp-mdh (Q8H0L7); Sorghum arundinaceum [Rondeau 2005]
- nadp-mdh (Q8H0N4) ((Lam.) Hack.); Pogonatherum paniceum [Rondeau 2005]
- nadp-mdh (Q8H0N5); Paspalum paniculatum [Rondeau 2005]
- nadp-mdh (Q8H0N9); Megathyrsus maximus [Rondeau 2005]
- nadp-mdh (Q8H0P4); Oplismenus compositus [Rondeau 2005]
- nadp-mdh (Q8H0Q3) ((Steud.) Hack.); Ischaemum koleostachys [Rondeau 2005]
- nadp-mdh (Q8H0R5) ((Poir.) C. Hubb.); Dichanthium aristatum [Rondeau 2005]
- NADP-mdh (Q9FNS5); Chlamydomonas reinhardtii [Gomez 2002, Lemaire 2005]
- P15719; Zea mays [Rondeau 2005, Kandoi 2018]
- P17606; Sorghum bicolor [Johansson 1999]
- P17606, P37229 (P17606: NADP-MDH1; P37229: NADP-MDH2); Sorghum bicolor [Rondeau 2005]
- Q42737; Flaveria trinervia [Rondeau 2005]

Reaction and mechanism:
- (S)-malate + NADP+ = oxaloacetate + NADPH + H+ (The enzyme is highly conserved with plant counterparts, but bearing differences at regulatory determinants with a critical role for redox control of protein activity); Chlamydomonas reinhardtii [Gomez 2002]

Natural substrates and products:
- NADPH is oxidized and oxalacetate is reduced to malate by NADP-MDH; Arabidopsis thaliana, Arabidopsis thaliana Col-0 [Heyno 2014]
- (S)-malate + NADP+ -> oxaloacetate + NADPH + H+; Arabidopsis thaliana, Arabidopsis thaliana Col-0 [Heyno 2014]
- (S)-malate + NADP+ <=> oxaloacetate + NADPH + H+; Bacillus subtilis, Thermus thermophilus, Methanothermobacter thermautotrophicus, Pseudomonas putida, Methanocaldococcus jannaschii, Aeropyrum pernix, Thermus thermophilus AT-62, Bacillus subtilis B1, Zea mays [Takahashi-Iniguez 2016, Kandoi 2018]
- oxaloacetate + NADPH + H+ <=> (S)-malate + NADP+; Arabidopsis thaliana, Arabidopsis thaliana Col-0, Bacillus subtilis, Thermus thermophilus, Methanothermobacter thermautotrophicus, Pseudomonas putida, Methanocaldococcus jannaschii, Aeropyrum pernix, Thermus thermophilus AT-62, Bacillus subtilis B1, Zea mays [Heyno 2014, Takahashi-Iniguez 2016, Beeler 2014, Yokochi 2021, Kandoi 2018]
- oxaloacetate + NADPH -> (S)-malate + NADP+; Echinochloa crus-galli [Vairinhos 1990]
- oxaloacetate + NADPH -> (S)-malate + NADP+ (enzyme functions in C4 pathway of photosynthesis); Flaveria bidentis [Carr 1999]
- oxaloacetate + NADPH -> (S)-malate + NADP+ (enzyme may have a common role in both Calvin cycle and C4-photosynthesis); Hordeum vulgare, Spinacia oleracea [Johnson 1971]
- oxaloacetate + NADPH -> (S)-malate + NADP+ (important enzyme of photosynthetic CO2 fixation); Sorghum bicolor [Cretin 1990]
- oxaloacetate + NADPH -> (S)-malate + NADP+ (key enzyme of the photosynthetic pathway of C4 plants); Zea mays [Agostino 1992, Kagawa 1988]
- oxaloacetate + NADPH -> (S)-malate + NADP+ (the enzyme contributes to malate formation during the operation of the C4-dicarboxylic acid pathway of photosynthesis, it possibly also has a photosynthetic function in Calvin cycle plants); Spinacia oleracea, Pisum sativum, Zea mays, Daucus carota, Saccharum sp. [Hatch 1969]
- oxaloacetate + NADPH -> (S)-malate + NADP+ (under physiological conditions the enzyme functions in the direction of malate formation. Enzyme probably functions in providing the cytoplasm with reducing equivalents in the form of malate which in addition to its various roles, can be used for generation of carbon skeletons for amino acid biosynthesis); Cicer arietinum [Gupta 1990]
- oxaloacetate + NADPH -> (S)-malate + NADP+ (when no reoxidation of the light-generated NADPH can take place because of a lack of electron acceptors, full activation of the enzyme as well as reduction of thioredioxin m is observed. The fine regulation of the reductive activation of the enzyme determines the actual extent of export of reducing equivalents, in the form of malate, via the dicarboxylic acid translocator); Spinacia oleracea [Scheibe 1986a]
- oxaloacetate + NADPH; comment, then products: key enzyme of the photosynthetic pathway of C4 plants (S)-malate + NADP+; Sorghum bicolor [Luchetta 1990]

Substrates and products:
- the dual specificity for the cofactor results from alanine at position 53 in Methanobacterium jannaschii; Methanocaldococcus jannaschii [Takahashi-Iniguez 2016]
- the preferential use of NADPH as the cofactor is due to the presence of glycine at position 33; Bacillus subtilis, Methanothermobacter thermautotrophicus, Pseudomonas putida, Aeropyrum pernix, Bacillus subtilis B1 [Takahashi-Iniguez 2016]
- (2S,3R)-tartrate + NAD(P)+ -> ? + NAD(P)H + H+; Aeropyrum pernix [Kawakami 2009]
- (2S,3S)-tartrate + NAD(P)+ -> ? + NAD(P)H + H+; Aeropyrum pernix [Kawakami 2009]
- (S)-malate + NAD(P)+ -> oxaloacetate + NAD(P)H + H+; Aeropyrum pernix [Kawakami 2009]
- (S)-malate + NAD+ <=> oxaloacetate + NADH + H+; Zea mays [Kagawa 1988]
- (S)-malate + NADP+ -> oxaloacetate + NADPH + H+; Oryza sativa [Zhang 2007]
- (S)-malate + NADP+ <=> oxaloacetate + NADPH + H+; Zea mays, Pisum sativum, Cicer arietinum, Sorghum sp. [Kagawa 1988, Fickenscher 1983, Hatch 1969, Gupta 1990, Lemaire 1996]
- (S)-malate + NADP+ <=> oxaloacetate + NADPH + H+ (at pH 8.9 the rate in the direction of NADH oxidation is about 30times that for the reverse direction); Zea mays [Hatch 1969]
- oxaloacetate + NADH -> (S)-malate + NAD+ (activity with NADPH is about 2.5times that with NADH); Zea mays [Hatch 1969]
- oxaloacetate + NADH -> (S)-malate + NAD+ (utilization of NADH to NADPH in reduction of oxaloacetate is 1:160); Zea mays [Jacquot 1981]
- oxaloacetate + NADH <=> (S)-malate + NAD+; Zea mays [Kagawa 1988]
- oxaloacetate + NADPH + H+ -> (S)-malate + NADP+; Oryza sativa, Saccharum spontaneum, Sorghum arundinaceum, Sorghum bicolor, Themeda quadrivalvis, Chrysopogon zizanioides, Zea mays, Melinis repens, Oplismenus compositus, Setaria geminata, Paspalum paniculatum, Dichanthium aristatum, Megathyrsus maximus, Flaveria trinervia, Hyparrhenia rufa, Heteropogon contortus, Ischaemum koleostachys, Pogonatherum paniceum, Saccharum officinarum, Saccharum hybrid cultivar R570 [Rondeau 2005]
- oxaloacetate + NADPH -> (S)-malate + NADP+; Euglena gracilis, Euglena gracilis SM-ZK, Hordeum vulgare, Spinacia oleracea, Sorghum bicolor, Zea mays, Pisum sativum, Flaveria brownii, Vicia faba, Flaveria bidentis, Beta vulgaris, Daucus carota, Saccharum sp., Amaranthus palmeri, Sorghum sp., Glycine max [Isegawa 1984, Johnson 1971, Luchetta 1990, Agostino 1992, Miginiac-Maslow 1990, Scheibe 1990, Cheng 1988, Migniac-Maslow 1988, Fickenscher 1988, Jawali 1987, Krimm 1999, Scheibe 1986a, Jacquot 1986, Nakamoto 1986, Edwards 1985, Scheibe 1986b, Ferte 1986, Gotow 1985, Ferte 1984, Wolosiuk 1977, Scheibe 1985, Perrot-Rechenmann 1983, Scheibe 1983, Ferte 1982, Jacquot 1981]
- oxaloacetate + NADPH -> (S)-malate + NADP+; further papers [Mohamed 1981, Cretin 1990, Johansson 1999, MacPherson 1998, Hatch 1969, Scheibe 1993, Kampfenkel 1992, Riessland 1997, Issakidis 1992, Ruelland 1998, Carr 1999, Schepens 2000, Hirasawa 2000, Jacquot 1991, Braun 1996]
- oxaloacetate + NADPH <=> (S)-malate + NADP+; Zea mays, Pisum sativum, Cicer arietinum, Sorghum sp. [Kagawa 1988, Fickenscher 1983, Hatch 1969, Gupta 1990, Lemaire 1996]
- oxaloacetate + NADPH <=> (S)-malate + NADP+ (at pH 8.9 the rate in the direction of NADH oxidation is about 30times that for the reverse direction); Zea mays [Hatch 1969]
- oxaloacetate + NADPH key enzyme of the photosynthetic pathway of C4 plants; products: (S)-malate + NADP+; Sorghum bicolor [Luchetta 1990]

Cofactors:
- NAD+ (NADP+ is the preferred cofactor compared to NAD+ with substrate (S)-malate, while NAD+ is preferred with substrate tartrate. Ala at position 53 is responsible for coenzyme specificity, and the next residue, Arg, is important for NADP+ binding, structural analysis and comparison); Aeropyrum pernix [Kawakami 2009]
- NADP+; Arabidopsis thaliana, Bacillus subtilis, Thermus thermophilus, Methanothermobacter thermautotrophicus, Pseudomonas putida, Aeropyrum pernix, Zea mays [Heyno 2014, Takahashi-Iniguez 2016, Beeler 2014, Yokochi 2021, Kandoi 2018]
- NADP+ (NADP+ binds to Ser9, Arg34, His36, Ser37, Ile121, Asn123, and Glu219); Methanocaldococcus jannaschii [Takahashi-Iniguez 2016]
- NADP+ (NADP+ is the preferred cofactor compared to NAD+ with substrate (S)-malate, while NAD+ is preferred with substrate tartrate. Ala at position 53 is responsible for coenzyme specificity, and the next residue, Arg, is important for NADP+ binding, structural analysis and comparison); Aeropyrum pernix [Kawakami 2009]
- NADPH; Arabidopsis thaliana, Bacillus subtilis, Methanothermobacter thermautotrophicus, Pseudomonas putida, Methanocaldococcus jannaschii, Aeropyrum pernix, Zea mays [Heyno 2014, Takahashi-Iniguez 2016, Beeler 2014, Yokochi 2021, Kandoi 2018]
- NADPH (cofactor); Hordeum vulgare, Spinacia oleracea, Zea mays, Echinochloa crus-galli [Johnson 1971, Agostino 1992, Vairinhos 1990]
- NADPH (nicotinamide binds to the hydrophobic cleft of MDH from Thermus flavus composed of Leu40, Ile42, Ile107, Thr9, Gly10, Gly87, and Ala88); Thermus thermophilus [Takahashi-Iniguez 2016]
- NADPH cofactor; Sorghum bicolor [Luchetta 1990]

Metals and ions:
- Mg2+; Oryza sativa [Zhang 2007]
- Mg2+ (not essential, stimulates up to 20%, optimal concentration is 10 mM MgCl2); Pisum sativum [Fickenscher 1983]
- Mn2+; Oryza sativa [Zhang 2007]

Activators (+):
- 3,4-dichlorophenyl-1,1-dimethylurea inhibits light activation; Vicia faba [Gotow 1985]
- 3,4-dichlorophenyl-1,1-dimethylurea, up to 0.033 mM, strongly inhibits light activation; Zea mays [Nakamoto 1986]
- activation by light; Spinacia oleracea, Sorghum bicolor, Zea mays, Pisum sativum [Johnson 1971, Migniac-Maslow 1988, Krimm 1999, Nakamoto 1986, Edwards 1985, Mohamed 1981, Johansson 1999, Riessland 1997, Hirasawa 2000]
- activation by light results from the thioredoxin-mediated reduction of two disulfides, located, respectively, in N- and C-terminal sequence extensions typical of all NADP-dependent light-regulated enzyme forms. The activation is a result of the unobstruction of the active site by acquisition of an additional mobility of the C-terminal 15-residue stretch; Sorghum bicolor [Krimm 1999]
- in the absence of photosynthetic electron flow, the chloroplast enzyme exists in its disulfide-containing form which is inactive under physiological conditions. Upon interaction with reduced thioredoxin generated in the light, the active dithiol-containing enzyme is formed; Pisum sativum [Scheibe 1990]
- in vivo activity of the enzyme is controlled by a balance between the light-actuated ferredoxin/thioredoxin system for activation and the dark-dependent, as yet unidentified oxidant required for deactivation; Spinacia oleracea [Wolosiuk 1977]
- light effect mediator is a surface-exposed, tighly bound protein existing in the thylakoid membranes; Pisum sativum [Mohamed 1981]
- light-mediated reversible activation; Pisum sativum [Riessland 1997]
- mechanism of light/dark regulation; Zea mays [Edwards 1985]
- noncyclic electron flow is required for activation of the enzyme; Zea mays [Nakamoto 1986]
- phlorizin, 0.33-1.7 mM slightly inhibits light activation; Zea mays [Nakamoto 1986]
- structural basis of light-dependent regulation; Flaveria bidentis [Carr 1999]
- the enzyme is activated by light via a ferredoxin-thioredoxin reduction system which reduces disulfide bridges in the enzyme, structural basis for light activation; Sorghum bicolor [Johansson 1999]
- the enzyme is active in the light; Chlamydomonas reinhardtii [Gomez 2002]
- thioredoxin-dependent reduction steps are involved in NADP-dependent malate dehydrogenase light activation; Sorghum sp. [Issakidis 1992]
- acetone (increases the activity of the oxidized truncated enzyme form, optimal concentration 15%); Pisum sativum [Fickenscher 1988]
- carboxypeptidase Y (incubation of the native oxidized enzyme at pH 6.0, 25°C, results in slow activation. A small carboxy-terminal peptide of the native enzyme is accessible to proteolytic degradation followed by activation of the inactive oxidized enzyme. This peptide is involved in the regulation of activity, tetramer formation and thioredoxin binding); Pisum sativum [Fickenscher 1988]
- dithiothreitol (activates); Euglena gracilis, Spinacia oleracea, Pisum sativum, Zea mays [Isegawa 1984, Johnson 1971, Fickenscher 1988, Kagawa 1988, Ferte 1982]
- dithiothreitol (activation of the inactive oxidized enzyme); Pisum sativum [Riessland 1997]
- DTT (activates enzyme in free extracts); Chlamydomonas reinhardtii [Gomez 2002]
- guanidine (can activate oxidized enzyme); Pisum sativum [Scheibe 1985]
- light (NADP-MDH is a strictly redox-regulated, light-activated enzyme that is inactive in the dark); Arabidopsis thaliana [Beeler 2014]
- methanol (increases the activity of the oxidized truncated enzyme form, optimal concentration 8%); Pisum sativum [Fickenscher 1988]
- reduced thioredoxin; Arabidopsis thaliana [Heyno 2014]
- thioredoxin (activated by thiol/disulfide interchange with reduced thioredoxin); Sorghum sp. [Ruelland 1998]
- thioredoxin (activated by thioredoxin m that is reduced either photochemically with ferredoxin and ferredoxin-thioredoxin reductase or chemically with dithiothreitol); Zea mays [Jacquot 1981]
- thioredoxin (activates); Sorghum sp., Glycine max [Hirasawa 2000, Braun 1996]
- thioredoxin (activation of the purified enzyme is strictly dependent on thioredoxin); Chlamydomonas reinhardtii [Lemaire 2005]
- thioredoxin (enzyme is activated by reduction of its N-terminal and C-terminal disulfides by reduced thioredoxin. The activation is inhibited by NADP+); Sorghum sp. [Schepens 2000]
- thioredoxin (immunolocalisation experiments suggest that both thioredoxins (f and m) are involved in activation of NADP-linked malate dehydrogenase in the pea leaf chloroplast); Pisum sativum [Anderson 2008]
- thioredoxin (reduced thioredoxins, TRXs, activate the NADP-dependent malate dehydrogenase); Arabidopsis thaliana [Heyno 2014]
- thioredoxin (strong activation); Zea mays [Jacquot 1986]
- thioredoxin (the N-terminal disulfide formed between C24 and C29 has a more positive oxidation-reduction midpoint potential than the two other disulfides and is thus likely to be the preregulatory disulfide postulated to function in activating the enzyme); Sorghum sp. [Hirasawa 2000]
- thioredoxin (thioredoxin-dependent reduction steps are involved in NADP-dependent malate dehydrogenase light activation); Sorghum sp. [Issakidis 1992]
- thioredoxin (thioredoxin/enzyme complex is an integral component of the thioredoxin mechanism responsible for the fine-tuning of the enzyme activity, the N-terminal 37 amino residues are involved in providing a specific thioredoxin binding-site); Glycine max [Braun 1996]

References:
[Isegawa 1984] Isegawa, Y.; Nakano, Y.; Kitaoka, S. Submitochondrial location and some properties of NAD+- and NADP+-linked malate dehydrogenase in Euglena (1984), Agric. Biol. Chem., 48, 549-552.
[Johnson 1971] Johnson, H.S. NADP-malate dehydrogenase: photoactivation in leaves of plants with Calvin cycle photosynthesis (1971), Biochem. Biophys. Res. Commun., 43, 703-709.
[Luchetta 1990] Luchetta, P.; Cretin, C.; Gadal, P. Structure and characterization of the Sorghum vulgare gene encoding NADP-malate dehydrogenase (1990), Gene, 89, 171-177.
[Agostino 1992] Agostino, A.; Jeffrey, P.; Hatch, M.D. Amino acid sequence and molecular weight of native NADP malate dehydrogenase from the C4 plant Zea mays (1992), Plant Physiol., 98, 1506-1510.
[Vairinhos 1990] Vairinhos, F.; Simon, J.P. Purification and molecular forms of NADP+-malate dehydrogenase from two populations of the C4 weed Echinochloa crus-galli (L.) Beauv. (Poaceae) (1990), Plant Sci., 71, 173-177.
[Miginiac-Maslow 1990] Miginiac-Maslow, M.; Decottignies, P.; Jacquot, J.P.; Gadal, P. Regulation of corn leaf NADP-malate dehydrogenase light-activation by the photosynthetic electron flow. Effect of photoinhibition studied in a reconstituted system (1990), Biochim. Biophys. Acta, 1017, 273-279.
[Scheibe 1990] Scheibe, R.; Rudolph, R.; Reng, W.; Jaenicke, R. Structural and catalytic properties of oxidized and reduced chloroplast NADP-malate dehydrogenase upon denaturation and renaturation (1990), Eur. J. Biochem., 189, 581-587.
[Cheng 1988] Cheng, S.H.; Moore, B.D.; Edwards, G.E.; Ku, M.S.B. Photosynthesis in Flaveria brownii, a C4-like species. Leaf anatomy, characterization of CO2, exchange, compartmentation of photosynthetic enzymes, and metabolism of 14CO2 (1988), Plant Physiol., 87, 867-873.
[Migniac-Maslow 1988] Migniac-Maslow, M.; Cornic, G.; Jacquot, J.P. Effect of high light intensities on oxygen evolution and the light activation of NADP-malate dehydrogenase in intact spinach chloroplasts (1988), Planta, 173, 468-473.
[Fickenscher 1988] Fickenscher, K.; Scheibe, R. Limited proteolysis of inactive tetrameric chloroplast NADP-malate dehydrogenase produces active dimers (1988), Arch. Biochem. Biophys., 260, 771-779.
[Kagawa 1988] Kagawa, T.; Bruno, P.L. NADP-malate dehydrogenase from leaves of Zea mays: purification and physical, chemical, and kinetic properties (1988), Arch. Biochem. Biophys., 260, 674-695.
[Jawali 1987] Jawali, N.; Bhagwat, A.S. Presence of essential histidine residues in NADP-malic enzyme from maize (1987), Phytochemistry, 26, 1859-1862.
[Krimm 1999] Krimm, I.; Goyer, A.; Issakidis-Bourguet, E.; Miginiac-Maslow, M.; Lancelin, J.M. Direct NMR observation of the thioredoxin-mediated reduction of the chloroplast NADP-malate dehydrogenase provides a structural basis for the relief of autoinhibition (1999), J. Biol. Chem., 274, 34539-34542.
[Scheibe 1986a] Scheibe, R.; Wagenpfeil, D.; Fischer, J. NADP-malate dehydrogenase activity during photosynthesis in illuminated spinach chloroplasts (1986), J. Plant Physiol., 124, 103-110.
[Jacquot 1986] Jacquot, J.P.; Decottignies, P. Further evidence for a role of sulfhydryl in the thioredoxin dependent activation of corn NADP-malate dehydrogenase (1986), FEBS Lett., 209, 87-91.
[Nakamoto 1986] Nakamoto, H.; Edwards, G.E. Light activation of pyruvate, Pi dikinase and NADP-malate dehydrogenase in mesophyll protoplasts in maize (1986), Plant Physiol., 82, 312-315.
[Edwards 1985] Edwards, G.E.; Nakamoto, H.; Burnell, J.N.; Hatch, M.D. Pyruvate, Pi dikinase and NADP-malate dehydrogenase in C4 photosynthesis: properties and mechanism of light/dark regulation (1985), Annu. Rev. Plant Physiol., 36, 255-286.
[Scheibe 1986b] Scheibe, R.; Fickenscher, K.; Ashton, A.R. Studies on the mechanism of the reductive activation of NADP-malate dehydrogenase by thioredoxin m and low-molecular-weight thiols (1986), Biochim. Biophys. Acta, 870, 191-197.
[Ferte 1986] Ferte, N.; Jaquot, J.P.; Meunier, J.C. Structural, immunological and kinetic comparisons of NADP-dependent malate dehydrogenases from spinach (C3) and corn (C4) chloroplasts (1986), Eur. J. Biochem., 154, 587-595.
[Gotow 1985] Gotow, K.; Tanaka, K.; Kondo, N.; Kobayashi, K.; Syono, K. Light activation of NADP-malate dehydrogenase in guard cell protoplasts from Vicia faba L. (1985), Plant Physiol., 79, 829-832.
[Ferte 1984] Ferte, N.; Meunier, J.C. Purification of several NADP-dependent malate dehydrogenase isoenzymes from spinach leaves. Kinetic properties (1984), Plant Sci. Lett., 37, 115-121.
[Wolosiuk 1977] Wolosiuk, R.A.; Buchanan, B.B.; Crawford, N.A. Regulation of NADP-malate dehydrogenase by light-actuated ferredoxin/thioredoxin system of chloroplasts (1977), FEBS Lett., 81, 253-258.
[Scheibe 1985] Scheibe, R.; Fickenscher, K. The dark (oxidized) form of the light-activatable NADP-malate dehydrogenase from pea chloroplasts is catalytically active in the presence of guanidine-HCl (1985), FEBS Lett., 180, 317-320.
[Perrot-Rechenmann 1983] Perrot-Rechenmann, C.; Jacquot, J.P.; Gadal, P.; Weeden, N.F.; Cseke, C.; Buchanan, B.B. Localization of NADP-malate dehydrogenase of corn leaves by immunological methods (1983), Plant Sci. Lett., 30, 219-226.
[Scheibe 1983] Scheibe, R.; Jacquot, J.P. NADP regulates the light activation of NADP-dependent malate dehydrogenase (1983), Planta, 157, 548-553.
[Fickenscher 1983] Fickenscher, K.; Scheibe, R. Purification and properties of NADP-dependent malate dehydrogenase from pea leaves (1983), Biochim. Biophys. Acta, 749, 249-254.
[Ferte 1982] Ferte, N.; Meunier, J.C.; Ricard, J.; Buc, J.; Sauve, P. Molecular properties and thioredoxin-mediated activation of spinach chloroplastic NADP-malate dehydrogenase (1982), FEBS Lett., 146, 133-138.
[Jacquot 1981] Jacquot, J.P.P.; Buchanan, B.B.; Martin, F.; Vidal, J. Enzyme regulation in C4 photosynthesis. Purification and properties of thioredoxin-linked NADP-malate dehydrogenase from corn leaves (1981), Plant Physiol., 68, 300-304.
[Mohamed 1981] Mohamed, A.H.; Anderson, L.E. Extraction of chloroplast light effect mediator(s) and reconstitution of light activation of NADP-linked malate dehydrogenase (1981), Arch. Biochem. Biophys., 209, 606-612.
[Cretin 1990] Cretin, C.; Luchetta, P.; Joly, C.; Decottignies, P.; Lepiniec, L.; Gadal, P.; Sallantin, M.; Huet, J.C.; Pernollet, J.C. Primary structure of sorghum malate dehydrogenase (NADP) deduced from cDNA sequence. Homology with malate dehydrogenase (NAD) (1990), Eur. J. Biochem., 192, 299-303.
[Johansson 1999] Johansson, K.; Ramaswamy, S.; Saarinen, M.; Lemaire-Chamley, M.; Issakidis-Bourguet, E.; Miginiac-Maslow, M.; Eklund, H. Structural basis for light activation of a chloroplast enzyme: The structure of Sorghum NADP-malate dehydrogenase in its oxidized form (1999), Biochemistry, 38, 4319-4326.
[MacPherson 1998] MacPherson, K.H.; Ashton, A.R.; Carr, P.D.; Trevanion, S.J.; Verger, D.; Ollis, D.L. Crystallization and preliminary crystallographic studies of chloroplast NADP-dependent malate dehydrogenase from Flaveria bidentis (1998), Acta Crystallogr. Sect. D, 54, 654-656.
[Hatch 1969] Hatch, M.D.; Slack, C.R. NADPH-specific malate dehydrogenase and glycerate kinase in leaves and evidence for their location in chloroplasts (1969), Biochem. Biophys. Res. Commun., 34, 589-593.
[Scheibe 1993] Scheibe, R.; Geissler, A.; Rother, T. Analysis of biophysical differences between oxidized and reduced chloroplast NADP-malate dehydrogenase (1993), Arch. Biochem. Biophys., 300, 635-640.
[Kampfenkel 1992] Kampfenkel, K. Limited proteolysis of NADP-malate dehydrogenase from pea chloroplast by aminopeptidase K yields monomers. Evidence of proteolytic degradation of NADP-malate dehydrogenase during purification from pea (1992), Biochim. Biophys. Acta, 1156, 71-77.
[Riessland 1997] Riessland, R.; Jaenicke, R. Determination of the regulatory disulfide bonds of NADP-dependent malate dehydrogenase from Pisum sativum by site-directed mutagenesis (1997), Biol. Chem., 378, 983-988.
[Gupta 1990] Gupta, V.K.; Singh, R. Properties of NADP+-malate dehydrogenase from immature pod wall of Cicer arietinum (1990), Plant Physiol. Biochem., 28, 671-678.
[Issakidis 1992] Issakidis, E.; Miginiac-Maslow, M.; Decottignies, P.; Jacquot, J.P.; Cretin, C.; Gadal, P. Site-directed mutagenesis reveals the involvement of an additional thioredoxin-dependent regulatory site in the activation of recombinant sorghum leaf NADP-malate dehydrogenase (1992), J. Biol. Chem., 267, 21577-21583.
[Ruelland 1998] Ruelland, E.; Johansson, K.; Decottignies, P.; Djukic, N.; Miginiac-Maslow, M. The autoinhibition of sorghum NADP malate dehydrogenase is mediated by a C-terminal negative charge (1998), J. Biol. Chem., 273, 33482-33488.
[Carr 1999] Carr, P.D.; Verger, D.; Ashton, A.R.; Ollis, D.L. Chloroplast NADP-malate dehydrogenase: structural basis of light-dependent regulation of activity by thiol oxidation and reduction (1999), Structure, 7, 461-475.
[Schepens 2000] Schepens, I.; Decottignies, P.; Ruelland, E.; Johansson, K.; Miginiac-Maslow, M. The dimer contact area of sorghum NADP-malate dehydrogenase: role of aspartate 101 in dimer stability and catalytic activity (2000), FEBS Lett., 471, 240-244.
[Hirasawa 2000] Hirasawa, M.; Ruelland, E.; Schepens, I.; Issakidis-Bourguet, E.; Miginiac-Maslow, M.; Knaff, D.B. Oxidation-reduction properties of the regulatory disulfides of sorghum chloroplast nicotinamide adenine dinucleotide phosphate-malate dehydrogenase (2000), Biochemistry, 39, 3344-3350.
[Jacquot 1991] Jacquot, J.P.; Keryer, E.; Issakidis, E.; Decottignies, P.; Miginiac-Maslow, M.; Schmitter, J.M.; Cretin, C. Properties of recombinant NADP-malate dehydrogenases from Sorghum vulgare leaves expressed in Escherichia coli cells (1991), Eur. J. Biochem., 199, 47-51.
[Braun 1996] Braun, H.; Lichter, A.; Haberlein, I. Kinetic evidence for protein complexes between thioredoxin and NADP-malate dehydrogenase and presence of a thioredoxin binding site at the N-terminus of the enzyme (1996), Eur. J. Biochem., 240, 781-788.
[Lemaire 1996] Lemaire, M.; Miginiac-Maslow, M.; Decottignies, P. The catalytic site of chloroplastic NADP-dependent malate dehydrogenase contains a His/Asp pair (1996), Eur. J. Biochem., 236, 947-952.
[Gomez 2002] Gomez, I.; Merchan, F.; Fernandez, E.; Quesada, A. NADP-malate dehydrogenase from Chlamydomonas: prediction of new structural determinants for redox regulation by homology modelling (2002), Plant Mol. Biol., 48, 211-221.
[Rondeau 2005] Rondeau, P.; Rouch, C.; Besnard, G. NADP-malate dehydrogenase gene evolution in Andropogoneae (Poaceae): gene duplication followed by sub-functionalization (2005), Ann. Bot., 96, 1307-1314.
[Lemaire 2005] Lemaire, S.D.; Quesada, A.; Merchan, F.; Corral, J.M.; Igeno, M.I.; Keryer, E.; Issakidis-Bourguet, E.; Hirasawa, M.; Knaff, D.B.; Miginiac-Maslow, M. NADP-malate dehydrogenase from unicellular green alga Chlamydomonas reinhardtii. A first step toward redox regulation? (2005), Plant Physiol., 137, 514-521.
[Zhang 2007] Zhang, C.; Chen, L.; Shi, D.; Chen, G.; Lu, C.; Wang, P.; Wang, J.; Chu, H.; Zhou, Q.; Zuo, M.; Sun, L. Characteristics of ribulose-1,5-bisphosphate carboxylase and C4 pathway key enzymes in flag leaves of a super-high-yield hybrid rice and its parents during the reproductive stage (2007), S. Afr. J. Bot., 73, 22-28.
[Hameister 2007] Hameister, S.; Becker, B.; Holtgrefe, S.; Strodtkoetter, I.; Linke, V.; Backhausen, J.E.; Scheibe, R. Transcriptional regulation of NADP-dependent malate dehydrogenase: comparative genetics and identification of DNA-binding proteins (2007), J. Mol. Evol., 65, 437-455.
[Anderson 2008] Anderson, L.E.; Fadowole, D.; Reyes, B.A.; Carol, A.A. Distribution of thioredoxins f and m with respect to seven light-activated enzymes and three redox-insensitive proteins in pea leaf chloroplasts (2008), Plant Sci., 174, 432-445.
[Kawakami 2009] Kawakami, R.; Sakuraba, H.; Goda, S.; Tsuge, H.; Ohshima, T. Refolding, characterization and crystal structure of (S)-malate dehydrogenase from the hyperthermophilic archaeon Aeropyrum pernix (2009), Biochim. Biophys. Acta, 1794, 1496-1504.
[Libik-Konieczny 2012] Libik-Konieczny, M.; Surowka, E.; Nosek, M.; Goraj, S.; Miszalski, Z. Pathogen-induced changes in malate content and NADP-dependent malic enzyme activity in C3 or CAM performing Mesembryanthemum crystallinum L. plants (2012), Acta Physiol. Plant., 34, 1471-1477.
[Dulermo 2015] Dulermo, T.; Lazar, Z.; Dulermo, R.; Rakicka, M.; Haddouche, R.; Nicaud, J.M. Analysis of ATP-citrate lyase and malic enzyme mutants of Yarrowia lipolytica points out the importance of mannitol metabolism in fatty acid synthesis (2015), Biochim. Biophys. Acta, 1851, 1107-1117.
[Heyno 2014] Heyno, E.; Innocenti, G.; Lemaire, S.D.; Issakidis-Bourguet, E.; Krieger-Liszkay, A. Putative role of the malate valve enzyme NADP-malate dehydrogenase in H2O2 signalling in Arabidopsis (2014), Philos. Trans. R. Soc. Lond. B Biol. Sci., 369, 20130228.
[Takahashi-Iniguez 2016] Takahashi-Iniguez, T.; Aburto-Rodriguez, N.; Vilchis-Gonzalez, A.; Flores, M. Function, kinetic properties, crystallization, and regulation of microbial malate dehydrogenase (2016), J. Zhejiang Univ. Sci. B, 17, 247-261.
[Beeler 2014] Beeler, S.; Liu, H.C.; Stadler, M.; Schreier, T.; Eicke, S.; Lue, W.L.; Truernit, E.; Zeeman, S.C.; Chen, J.; Koetting, O. Plastidial NAD-dependent malate dehydrogenase is critical for embryo development and heterotrophic metabolism in Arabidopsis (2014), Plant Physiol., 164, 1175-1190.
[Yokochi 2021] Yokochi, Y.; Yoshida, K.; Hahn, F.; Miyagi, A.; Wakabayashi, K.I.; Kawai-Yamada, M.; Weber, A.P.M.; Hisabori, T. Redox regulation of NADP-malate dehydrogenase is vital for land plants under fluctuating light environment (2021), Proc. Natl. Acad. Sci. USA, 118, e2016903118 .
[Kandoi 2018] Kandoi, D.; Mohanty, S.; Tripathy, B.C. Overexpression of plastidic maize NADP-malate dehydrogenase (ZmNADP-MDH) in Arabidopsis thaliana confers tolerance to salt stress (2018), Protoplasma, 255, 547-563 .